Complex: Cd3g-Cd3e-Cd247-Canx complex
Species: Mus musculus
Database: CORUM
Functions: signaling; T cell differentiation; plasma membrane
Purification: coimmunoprecipitation
Reference: PMID 9218590

Subunits (4):
- Cd247 (CD247 antigen): T-cell surface glycoprotein CD3 zeta chain 
- Canx (calnexin): Calnexin
- Cd3e (CD3 antigen, epsilon polypeptide): T-cell surface glycoprotein CD3 epsilon chain 
- Cd3g (CD3 antigen, gamma polypeptide): T-cell surface glycoprotein CD3 gamma chain
